A KEGG ortholog group

[Pathways]
Peroxisome (map04146)
Peroxisome - yeast (map04149)

[Diseases]
Peroxisome biogenesis disorder (H00205)
Zellweger syndrome (H01342)

This ortholog is peroxin-19.
KEGG ortholog K13337
Symbol: PEX19

[Genes in model organisms]
Homo sapiens (human): PEX19
Mus musculus (house mouse): Pex19
Drosophila melanogaster (fruit fly): Pex19
Caenorhabditis elegans (nematode): prx-19
Saccharomyces cerevisiae (budding yeast): PEX19
Arabidopsis thaliana (thale cress): PEX19-1, PEX19-2
Rattus norvegicus (rat): 102548286, Pex19
Danio rerio (zebrafish): pex19
Oryza sativa japonica (Japanese rice): 4330220

[Cross-references]
TC: 3.A.20.1 9.A.17.1

[References]
Fang Y et al. PEX3 functions as a PEX19 docking factor in the import of class I peroxisomal membrane proteins. J Cell Biol 164:863-75 (2004) doi:10.1083/jcb.200311131
Jones JM et al. PEX19 is a predominantly cytosolic chaperone and import receptor for class 1 peroxisomal membrane proteins. J Cell Biol 164:57-67 (2004) doi:10.1083/jcb.200304111
